n-propylbenzene
Rattus norvegicus, Comparative Toxicogenomics Database, MeSH C024268

N-propylbenzene results in increased expression of protein:
- Cyp1a1, Cyp2b1, Cyp2b2 (PMID 8135039)

N-propylbenzene results in decreased expression of protein:
- Cyp2c11 (PMID 8135039)
